Pathway figure: Cancer Treatment Helpline: a retrospective study of the NHS Tayside experience
Paper: Cancer Treatment Helpline: a retrospective study of the NHS Tayside experience. Ilse Trip, et al. BMJ Open Qual. 2021;10(2):e001488. PMC8211038, F1

Caption: The CTH patient pathway in hours and out of hours in NHS Tayside. CTH, Cancer Treatment Helpline; ED, emergency department; GP, general practitioner; SACT, systemic anticancer therapy.
